AMP biosynthesis via de novo pathway in Monosiga brevicollis (Choanoflagellate)

Class: Purine metabolism

Sub-pathway: AMP from IMP
Step 1 of 2: Adenylosuccinate synthetase, gene 20027, UniProt A9UTP3, EC 6.3.4.4
  IMP + L-aspartate + GTP = N(6)-(1,2-dicarboxyethyl)-AMP + GDP + phosphate + 2 H(+) [RHEA:15753]
  Cofactors: Mg(2+)
  Location: Cytoplasm
  Evidence for the pathway: by sequence model
